Organism: Solibacter usitatus (strain Ellin6076)

Sub-pathway: D-glyceraldehyde 3-phosphate from glycerone phosphate
Step 1 of 1: Triosephosphate isomerase, gene tpiA (Acid_6502), UniProt Q01SE4, EC 5.3.1.1
  D-glyceraldehyde 3-phosphate = dihydroxyacetone phosphate [RHEA:18585]
  Location: Cytoplasm
  Evidence for the pathway: by sequence model

Sub-pathway: pyruvate from D-glyceraldehyde 3-phosphate
Step 2 of 5: Phosphoglycerate kinase, gene pgk (Acid_4421), UniProt Q01Y83, EC 2.7.2.3
  (2R)-3-phosphoglycerate + ATP = (2R)-3-phospho-glyceroyl phosphate + ADP [RHEA:14801]
  Location: Cytoplasm
  Evidence for the pathway: by sequence model
Step 3 of 5: 2,3-bisphosphoglycerate-dependent phosphoglycerate mutase, gene gpmA (Acid_4374), UniProt Q01YD0, EC 5.4.2.11
  (2R)-2-phosphoglycerate = (2R)-3-phosphoglycerate [RHEA:15901]
  Function: Catalyzes the interconversion of 2-phosphoglycerate and 3-phosphoglycerate.
  Evidence for the pathway: by sequence model
Step 4 of 5: Enolase, gene eno (Acid_4373), UniProt Q01YD1, EC 4.2.1.11
  (2R)-2-phosphoglycerate = phosphoenolpyruvate + H2O [RHEA:10164]
  Cofactors: Mg(2+)
  Location: Cytoplasm. Secreted. Cell surface
  Function: Catalyzes the reversible conversion of 2-phosphoglycerate (2-PG) into phosphoenolpyruvate (PEP). It is essential for the degradation of carbohydrates via glycolysis.
  Evidence for the pathway: by sequence model

Pathway: glycolysis (carbohydrate degradation) in Solibacter usitatus (strain Ellin6076).
